Reaction: Extracellular lipopolysaccharide group O:41 with very long O antigen (MNXM1092128) [side 1] = Extracellular lipopolysaccharide group O:41 with very long O antigen (MNXM1092128) [side 2]
Mass and charge balanced. Transport between compartments.
Compounds:
- Extracellular lipopolysaccharide group O:41 with very long O antigen (MNXM1092128; biggM:LPS41_VL)

The same reaction in each source database:
- BiGG: Extracellular lipopolysaccharide group O:41 with very long O antigen [model boundary] = Extracellular lipopolysaccharide group O:41 with very long O antigen [extracellular]
- BiGG: Extracellular lipopolysaccharide group O:41 with very long O antigen [extracellular] = Extracellular lipopolysaccharide group O:41 with very long O antigen [periplasm]

Names: Lipopolysaccharide with a very long O-antigen consisting of 15 repeat units group O:41 export; Lipopolysaccharide with very long O-antigen consisting of 100 repeat units group O:41 lpt translocase via ATP binding cassette

Source identifiers: BiGG EX_LPS41_VL_e, BiGG LPS41TVL
MetaNetX MNXR156514
